Organism: Leptospira interrogans serogroup Icterohaemorrhagiae serovar copenhageni (strain Fiocruz L1-130)

Sub-pathway: GMP from XMP (L-Gln route)
Step 1 of 1: Probable GMP synthase [glutamine-hydrolyzing], gene guaA (LIC_11831), UniProt Q72RB7, EC 6.3.5.2
  XMP + L-glutamine + ATP + H2O = GMP + L-glutamate + AMP + diphosphate + 2 H(+) [RHEA:11680]

Pathway: GMP biosynthesis (purine metabolism) in Leptospira interrogans serogroup Icterohaemorrhagiae serovar copenhageni (strain Fiocruz L1-130).
